SynGO synapse annotation of Ap1m1
Organism: Mus musculus
Type: Gene Ontology causal activity model
Rationale: AP1M1 was detected in synaptosomal and synaptic vesicle biochemical fractions from both mouse cerebellum and cortex. Synaptic localization is further supported by the observation that 1) AP-1 complexes play a role in synaptic CCV recycling (PMID:20203623), and 2) AP-1 complexes contain a mu-subunit (PMID:15377783) and this can only be AP1M1, as AP1M2 expression in brain is very low.. Experimental description: "Adult (>3.5 months old) wild-type male mice (C57BL/6JRj) were purchased from Janvier Labs (Germany)."
Gene products: Ap1m1

Annotated activities:
1. activity of Ap1m1 [cell fractionation, mass spectrometry: PMID 30315172]
   occurs in: synapse [PMID 30315172]